Globoside NeuGcNeuGc-GalGb4Cer
==============================

SwissLipids class SLM:000758315.
Synonyms: alpha-NeuGc-(2->8)-alpha-NeuGc-(2->3)-beta-D-Gal-(1->3)-beta-D-GalNAc-(1->3)-alpha-D-Gal-(1->4)-beta-D-Gal-(1->4)-beta-D-Glc-(1<->1')-ceramide
Parent class: Globoside
Formula: C58H92N4O46R2
SMILES: [C@H]([C@@H](*)O)(NC(=O)*)CO[C@@H]1O[C@@H]([C@@H](O[C@@H]2O[C@@H]([C@H](O[C@@H]3[C@@H]([C@@H](O[C@H]4[C@@H]([C@H]([C@@H](O)[C@H](O4)CO)O[C@@H]5O[C@@H]([C@H](O)[C@@H]([C@H]5O)O[C@]6(O[C@]([C@@H]([C@H](C6)O)NC(CO)=O)([C@@H]([C@H](O[C@]7(O[C@]([C@@H]([C@H](C7)O)NC(CO)=O)([C@@H]([C@@H](CO)O)O)[H])C(=O)[O-])CO)O)[H])C([O-])=O)CO)NC(C)=O)[C@H]([C@H](O3)CO)O)O)[C@@H]([C@H]2O)O)CO)[C@@H]([C@H]1O)O)CO
ChEBI: CHEBI:141173
Subclasses: Globoside NeuGcNeuGc-GalGb4Cer (d18:0); Globoside NeuGcNeuGc-GalGb4Cer (d18:1(4E)); Globoside NeuGcNeuGc-GalGb4Cer (t18:0)